TDH3 (SGD:S000003424)
GO-CAM causal activity model. Organism: Saccharomyces cerevisiae S288C.

Annotated activities:
- TDH3 has RNA binding [direct assay: PMID 25288528]
- TDH3 has glyceraldehyde-3-phosphate dehydrogenase (NAD+) (phosphorylating) activity [direct assay: PMID 3905788]
- TDH3 has melatonin binding [direct assay: PMID 31708896]
- TDH3 acts in apoptotic process [mutant phenotype: PMID 17726063]
- TDH3 acts in glycolytic process [expression pattern: PMID 3905788]
- TDH3 acts in reactive oxygen species metabolic process [mutant phenotype: PMID 17726063]
- TDH3 acts in heme transport [mutant phenotype: PMID 27247412]
- TDH3 acts in gluconeogenesis [expression pattern: PMID 3905788]
Other statements:
- TDH3 (located in cytoplasm) [high throughput direct assay: PMID 11914276]
- TDH3 (located in cytosol) [direct assay: PMID 11158358]
- TDH3 (located in fungal-type cell wall) [direct assay: PMID 11158358]
- TDH3 (located in lipid droplet) [direct assay: PMID 10515935]
- TDH3 (located in mitochondrion) [high throughput direct assay: PMID 24769239]
- TDH3 (located in nucleus) [high throughput direct assay: PMID 26928762]
- TDH3 (located in plasma membrane) [high throughput direct assay: PMID 16622836]